MNXR185718: 24-hydroxycholesterol 7alpha-hydroxylase

Reaction: (24S)-hydroxycholesterol (MNXM1103818) + Reduced flavin (MNXM728242) + O2 (MNXM735438) = (24S)-7alpha-dihydroxycholesterol (MNXM1104855) + Flavin (MNXM729101) + H2O (WATER)
Not balanced or not checked.
Compounds:
- (24S)-hydroxycholesterol (MNXM1103818; chebi:34310), C27H46O2, charge 0, SMILES CC(C)[C@@H](O)CC[C@@H](C)[C@H]1CC[C@H]2[C@@H]3CC=C4C[C@@H](O)CC[C@]4(C)[C@H]3CC[C@]12C
- Reduced flavin (MNXM728242; seedM:cpd21035), C12H11N4O2*, charge 0, SMILES [*]N1C2=CC(C)=C(C)C=C2NC2C(=O)NC(=O)N=C21
- O2 (MNXM735438; chebi:15379), O2, charge 0, SMILES O=O
- (24S)-7alpha-dihydroxycholesterol (MNXM1104855; chebi:37640), C27H46O3, charge 0, SMILES CC(C)[C@@H](O)CC[C@@H](C)[C@H]1CC[C@H]2[C@@H]3[C@H](O)C=C4C[C@@H](O)CC[C@]4(C)[C@H]3CC[C@]12C
- Flavin (MNXM729101; seedM:cpd11630), C12H9N4O2*, charge 0, SMILES [*]N1C2=CC(C)=C(C)C=C2N=C2C(=O)NC(=O)N=C21
- H2O (WATER; mnx:WATER), H2O, charge 0, SMILES [H]O[H]
EC numbers: 1.14.14.26 (24-hydroxycholesterol 7alpha-hydroxylase)

The same reaction in each source database:
- ModelSEED rxn44422: O2 + Cerebrosterol + Reduced flavin = H2O + H+ + (24S)-Cholest-5-ene-3beta,7alpha,24-triol + Flavin
